Organism: Homo sapiens
Source: DisGeNet, disease

Members (8):
- FIG4, HOXD10, LRSAM1, MORC2, MPZ, PMP22, SLC25A46, TRPV4

Category: Hereditary Motor and Sensory Neuropathy Type I